Protein: Raet1e (retinoic acid early transcript 1E)
Organism: Mus musculus
Source: PhosphoSitePlus regulatory sites
Protein type: Membrane protein, integral
UniProt: Q9CZQ6

Modified sites with a known effect (2):
- K80 acetylation: MTSGDPGkMANATGK | domain MHC_I_2 | function: protein stabilization | note: protects RAET1E from shedding;  induces antitumor immunity | PMID 33279621
- K87 acetylation: KMANATGkCLTQPLN | domain MHC_I_2 | function: protein stabilization | note: protects RAET1E from shedding;  induces antitumor immunity | PMID 33279621
